# Fidaxomicin (JAN/USAN)
KEGG drug D09394
Also called: Dificid (TN); Dificlir (TN)

[Properties]
  Formula: C52H74Cl2O18
  Exact mass: 1056.4252
  Mol weight: 1058.03

[Efficacy]
  Antibacterial, Protein biosynthesis inhibitor

[Diseases]
  Clostridium difficile-associated diarrhea

[Targets]
  Clostridioides difficile DNA-directed RNA polymerase

[Interactions]
  CYP inhibition: CYP2C19, CYP2C9, CYP3A4
  Transporter inhibition: ABCB1

[Class]
  Antibacterial
  DG01551  Macrolide antibiotic
  Metabolizing enzyme inhibitor
  DG01643  CYP2C9 inhibitor
  DG01933  CYP2C19 inhibitor
  DG02852  CYP3A/CYP3A4 inhibitor
  DG01522  CYP3A4 inhibitor
  Transporter inhibitor
  DG01622  ABCB1 inhibitor

[Classification]
  Anatomical Therapeutic Chemical (ATC) classification > A ALIMENTARY TRACT AND METABOLISM > A07 ANTIDIARRHEALS, INTESTINAL ANTIINFLAMMATORY/ANTIINFECTIVE AGENTS > A07A INTESTINAL ANTIINFECTIVES > A07AA Antibiotics > A07AA12 Fidaxomicin
  USP drug classification > Antibacterials > Macrolides > Fidaxomicin
  Therapeutic category of drugs in Japan > 6  Agents against pathologic organisms and parasites > 61  Antibiotics > 611  Acting mainly on gram-positive bacteria > 6119  Others
  Drug groups > Antibacterial > DG01551  Macrolide antibiotic
  Drug groups > Metabolizing enzyme inhibitor > DG01643  CYP2C9 inhibitor
  Drug groups > Metabolizing enzyme inhibitor > DG01933  CYP2C19 inhibitor
  Drug groups > Metabolizing enzyme inhibitor > DG02852  CYP3A/CYP3A4 inhibitor > DG01522  CYP3A4 inhibitor
  Drug groups > Transporter inhibitor > DG01622  ABCB1 inhibitor
  Antimicrobials > Antibacterials > Protein biosynthesis inhibitor > Aminoglycoside
  Antimicrobials abbreviations > Antibacterials > Protein biosynthesis inhibitor > Aminoglycoside
  New drug approvals in the USA [br08319.html] > New molecular entities and new therapeutic biological products
  New drug approvals in Europe [br08329.html] > European public assessment reports (EPAR) authorised medicine
  New drug approvals in Japan [br08318.html] > Drugs with new active ingredients
  New drug approvals in the USA, Europe and Japan [br08328.html] > Approval dates by FDA, EMA and PMDA
  Drug metabolizing enzymes and transporters [br08309.html] > Drug metabolizing enzymes
  Drug metabolizing enzymes and transporters [br08309.html] > Drug transporters

[Comment]
  Treatment of Clostridium difficile-associated diarrhea (CDAD)
  Therapeutic category: 6119
  ATC code: A07AA12
  Product: D09394<JP/US>

[Cross-references]
  CAS: 873857-62-6
  PubChem: 96026074
  ChEBI: 68590
  LigandBox: D09394
